L-tryptophan biosynthesis in Salmonella paratyphi C (strain RKS4594)

Class: Amino-acid biosynthesis

Sub-pathway: L-tryptophan from chorismate
Step 5 of 5: Tryptophan synthase alpha chain, gene trpA (SPC_2002), UniProt C0Q3N3, EC 4.2.1.20
  (1S,2R)-1-C-(indol-3-yl)glycerol 3-phosphate + L-serine = D-glyceraldehyde 3-phosphate + L-tryptophan + H2O [RHEA:10532]
  Evidence for the pathway: by sequence model
Step 5 of 5: Tryptophan synthase beta chain, gene trpB (SPC_2003), UniProt C0Q3N4, EC 4.2.1.20
  (1S,2R)-1-C-(indol-3-yl)glycerol 3-phosphate + L-serine = D-glyceraldehyde 3-phosphate + L-tryptophan + H2O [RHEA:10532]
  Cofactors: pyridoxal 5'-phosphate
  Function: The beta subunit is responsible for the synthesis of L-tryptophan from indole and L-serine.
  Evidence for the pathway: by sequence model
